# Lsm 2-8 complex
KEGG module M00396
Type: Structural complex
This entry has been withdrawn from the current release.

## Required orthologs, block by block
1. complex of U6 snRNA-associated Sm-like protein LSm2 (LSM2, K12621) + U6 snRNA-associated Sm-like protein LSm3 (LSM3, K12622) + U6 snRNA-associated Sm-like protein LSm4 (LSM4, K12623) + U6 snRNA-associated Sm-like protein LSm5 (LSM5, K12624) + U6 snRNA-associated Sm-like protein LSm6 (LSM6, K12625) + U6 snRNA-associated Sm-like protein LSm7 (LSM7, K12626) + U6 snRNA-associated Sm-like protein LSm8 (LSM8, K12627) Genes: human LSM2, LSM3, LSM4, LSM5, LSM6, LSM7, LSM8; budding yeast LSM2, LSM3, LSM4, LSM5, LSM6, LSM7, LSM8; Arabidopsis LSM2, LSM3A, LSM3B, emb1644, SAD1, LSM6B, LSM6A, EMB2816, LSM8.

## Logical definition
K12621+K12622+K12623+K12624+K12625+K12626+K12627
